Left side:
- a ganglioside Ac-O-8-GD1a (d18:1(4E)) [α-N-acetyl-8-O-acetylneuraminosyl-(2→3)-β-D-galactosyl-(1→3)-N-acetyl-β-D-galactosaminyl-(1→4)-[N-acetyl-α-neuraminosyl-(2→3)]-β-D-galactosyl-(1→4)-β-D-glucosyl-(1↔1')-ceramide(d18:1(4E))(2−)]: CHEBI:230542; formula C69H113N4O40R, charge -2; SMILES *C(=O)N[C@@H](CO[C@@H]1O[C@H](CO)[C@@H](O[C@@H]2O[C@H](CO)[C@H](O[C@@H]3O[C@H](CO)[C@H](O)[C@H](O[C@@H]4O[C@H](CO)[C@H](O)[C@H](O[C@]5(C(=O)[O-])C[C@H](O)[C@@H](NC(C)=O)[C@H]([C@H](O)[C@@H](CO)OC(C)=O)O5)[C@H]4O)[C@H]3NC(C)=O)[C@H](O[C@]3(C(=O)[O-])C[C@H](O)[C@@H](NC(C)=O)[C@H]([C@H](O)[C@H](O)CO)O3)[C@H]2O)[C@H](O)[C@H]1O)[C@H](O)/C=C/CCCCCCCCCCCCC
Right side:
- a ganglioside Ac-O-9-GD1a (d18:1(4E)) [α-N-acetyl-9-O-acetylneuraminosyl-(2→3)-β-D-galactosyl-(1→3)-N-acetyl-β-D-galactosaminyl-(1→4)-[N-acetyl-α-neuraminosyl-(2→3)]-β-D-galactosyl-(1→4)-β-D-glucosyl-(1↔1')-ceramide(d18:1(4E))(2−)]: CHEBI:142212; formula C69H113N4O40R, charge -2; SMILES *C(=O)N[C@@H](CO[C@@H]1O[C@H](CO)[C@@H](O[C@@H]2O[C@H](CO)[C@H](O[C@@H]3O[C@H](CO)[C@H](O)[C@H](O[C@@H]4O[C@H](CO)[C@H](O)[C@H](O[C@]5(C(=O)[O-])C[C@H](O)[C@@H](NC(C)=O)[C@H]([C@H](O)[C@H](O)COC(C)=O)O5)[C@H]4O)[C@H]3NC(C)=O)[C@H](O[C@]3(C(=O)[O-])C[C@H](O)[C@@H](NC(C)=O)[C@H]([C@H](O)[C@H](O)CO)O3)[C@H]2O)[C@H](O)[C@H]1O)[C@H](O)/C=C/CCCCCCCCCCCCC
Reaction SMILES (left to right): *C(=O)N[C@@H](CO[C@@H]1O[C@H](CO)[C@@H](O[C@@H]2O[C@H](CO)[C@H](O[C@@H]3O[C@H](CO)[C@H](O)[C@H](O[C@@H]4O[C@H](CO)[C@H](O)[C@H](O[C@]5(C(=O)[O-])C[C@H](O)[C@@H](NC(C)=O)[C@]([H])([C@H](O)[C@@H](CO)OC(C)=O)O5)[C@H]4O)[C@H]3NC(C)=O)[C@H](O[C@]3(C(=O)[O-])C[C@H](O)[C@@H](NC(C)=O)[C@]([H])([C@H](O)[C@H](O)CO)O3)[C@H]2O)[C@H](O)[C@H]1O)[C@H](O)/C=C/CCCCCCCCCCCCC>>*C(=O)N[C@@H](CO[C@@H]1O[C@H](CO)[C@@H](O[C@@H]2O[C@H](CO)[C@H](O[C@@H]3O[C@H](CO)[C@H](O)[C@H](O[C@@H]4O[C@H](CO)[C@H](O)[C@H](O[C@]5(C(=O)[O-])C[C@H](O)[C@@H](NC(C)=O)[C@]([H])([C@H](O)[C@H](O)COC(C)=O)O5)[C@H]4O)[C@H]3NC(C)=O)[C@H](O[C@]3(C(=O)[O-])C[C@H](O)[C@@H](NC(C)=O)[C@]([H])([C@H](O)[C@H](O)CO)O3)[C@H]2O)[C@H](O)[C@H]1O)[C@H](O)/C=C/CCCCCCCCCCCCC
Status: preliminary, chemically balanced.

Literature: PMID:23226505

These participants make up RHEA:79791: a ganglioside Ac-O-8-GD1a (d18:1(4E)) = a ganglioside Ac-O-9-GD1a (d18:1(4E))
Comment: This reaction can occur spontaneously
Specific form of: a ganglioside Ac-O-8-GD1a = a ganglioside Ac-O-9-GD1a (RHEA:79787)
